iIS312_Trypomastigote: *Fatty Acid Biosynthesis
Organism: Trypanosoma cruzi Dm28c
24 reactions and 10 genes.

- Acetyl-ACP + H+ + Malonyl-[acyl-carrier protein] → Acyl carrier protein + Acetoacetyl-ACP + CO2 in the mitochondria. 3-oxoacyl-[acyl-carrier-protein] synthase (C4:0 forming)(mitochondrial), encoded by TCDM_07176. Closed in the default model.
- Acetoacetyl-ACP + H+ + NADPH → 3R 3 Hydroxybutanoyl acyl carrier protein + NADP+ in the mitochondria. (3R)-3-Hydroxybutanoyl-[acyl-carrier protein]:NADP+ oxidoreductase, encoded by TCDM_08980.
- 3R 3 Hydroxybutanoyl acyl carrier protein → But 2 enoyl acyl carrier protein + H2O in the mitochondria. (3R)-3-Hydroxybutanoyl-[acyl-carrier-protein] hydro-lyase, encoded by TCDM_06812. Closed in the default model.
- Butyryl-ACP (n-C4:0ACP) + H+ + Malonyl-[acyl-carrier protein] → 3 Oxohexanoyl acyl carrier protein + Acyl carrier protein + CO2 in the mitochondria. Butyryl-[acyl-carrier protein]:malonyl-[acyl-carrier-protein]C-acyltransferase (decarboxylating), encoded by TCDM_07176. Closed in the default model.
- 3 Oxohexanoyl acyl carrier protein + H+ + NADPH → R 3 Hydroxyhexanoyl acp + NADP+ in the mitochondria. (3R)-3-Hydroxyhexanoyl-[acyl-carrier-protein]:NADP+ oxidoreductase, encoded by TCDM_08980.
- R 3 Hydroxyhexanoyl acp → Trans Hex 2 enoyl acp + H2O in the mitochondria. (3R)-3-Hydroxybutanoyl-[acyl-carrier-protein] hydro-lyase, encoded by TCDM_06813.
- H+ + Hexanoyl-ACP (n-C6:0ACP) + Malonyl-[acyl-carrier protein] → 3-oxooctanoyl-acp + Acyl carrier protein + CO2 in the mitochondria. Hexanoyl-[acyl-carrier protein]:malonyl-[acyl-carrier-protein] C-acyltransferase, encoded by TCDM_07176. Closed in the default model.
- 3-oxooctanoyl-acp + H+ + NADPH → R-3-Hydroxyoctanoyl-acyl-carrier protein + NADP+ in the mitochondria. (3R)-3-Hydroxyoctanoyl-[acyl-carrier-protein]:NADP+ oxidoreductase, encoded by TCDM_08980.
- R-3-Hydroxyoctanoyl-acyl-carrier protein → Trans Oct 2 enoyl acp + H2O in the mitochondria. ((3R)-3-Hydroxybutanoyl-[acyl-carrier-protein] hydro-lyase, encoded by TCDM_06814.
- H+ + Malonyl-[acyl-carrier protein] + Octodecanoyl-ACP → 3 Oxodecanoyl acyl carrier protein + Acyl carrier protein + CO2 in the mitochondria. Octanoyl-[acyl-carrier protein]:malonyl-[acyl-carrier-protein]   C-acyltransferase (decarboxylating), encoded by TCDM_07176. Closed in the default model.
- 3 Oxodecanoyl acyl carrier protein + H+ + NADPH → 3R 3 Hydroxydecanoyl acyl carrier protein + NADP+ in the mitochondria. (3R)-3-Hydroxydecanoyl-[acyl-carrier-protein]:NADP+ oxidoreductase, encoded by TCDM_08980.
- 3R 3 Hydroxydecanoyl acyl carrier protein → Trans Dec 2 enoyl acyl carrier protein + H2O in the mitochondria. (3R)-3-Hydroxybutanoyl-[acyl-carrier-protein] hydro-lyase, encoded by TCDM_06815. Closed in the default model.
- Decanoyl acyl carrier protein + H+ + Malonyl-[acyl-carrier protein] → 3-oxododecanoyl-acp + Acyl carrier protein + CO2 in the mitochondria. Decanoyl-[acyl-carrier protein]:malonyl-[acyl-carrier-protein] C-acyltransferase, encoded by TCDM_07176. Closed in the default model.
- 3-oxododecanoyl-acp + H+ + NADPH → R 3 Hydroxydodecanoyl acyl carrier protein + NADP+ in the mitochondria. 3R)-3-Hydroxydodecanoyl-[acyl-carrier-protein]:NADP+ oxidoreductase, encoded by TCDM_08980.
- R 3 Hydroxydodecanoyl acyl carrier protein → Trans Dodec 2 enoyl acyl carrier protein + H2O in the mitochondria. (3R)-3-Hydroxybutanoyl-[acyl-carrier-protein] hydro-lyase, encoded by TCDM_06816.
- Dodecanoyl-ACP (n-C12:0ACP) + H+ + Malonyl-[acyl-carrier protein] → 3 Oxotetradecanoyl acyl carrier protein + Acyl carrier protein + CO2 in the mitochondria. Dodecanoyl-[acyl-carrier-protein]:malonyl-[acyl-carrier-protein]  C-acyltransferase, encoded by TCDM_07176. Closed in the default model.
- 3 Oxotetradecanoyl acyl carrier protein + H+ + NADPH → 3R 3 Hydroxytetradecanoyl acyl carrier protein + NADP+ in the mitochondria. 3R)-3-Hydroxytetradecanoyl-[acyl-carrier-protein]:NADP+ oxidoreductase, encoded by TCDM_08980.
- 3R 3 Hydroxytetradecanoyl acyl carrier protein → H2O + Cis-tetradec-7-enoyl-[acyl-carrier protein] (n-C14:1) in the mitochondria. (3R)-3-Hydroxypalmitoyl-[acyl-carrier-protein] hydro-lyase, encoded by TCDM_06817.
- H+ + Malonyl-[acyl-carrier protein] + Myristoyl-ACP (n-C14:0ACP) → 3-oxohexadecanoyl-acp + Acyl carrier protein + CO2 in the mitochondria. Tetradecanoyl-[acyl-carrier-protein]:malonyl-[acyl-carrier-protein]  C-acyltransferase, encoded by TCDM_07176. Closed in the default model.
- 3-oxohexadecanoyl-acp + H+ + NADPH → R-3-hydroxypalmitoyl-acyl-carrierprotein- + NADP+ in the mitochondria. (3R)-3-Hydroxypalmitoyl-[acyl-carrier-protein]:NADP+ oxidoreductase, encoded by TCDM_08980.
- R-3-hydroxypalmitoyl-acyl-carrierprotein- → H2O + Cis-hexadec-9-enoyl-[acyl-carrier protein] (n-C16:1) in the mitochondria. (3R)-3-Hydroxypalmitoyl-[acyl-carrier-protein] hydro-lyase, encoded by TCDM_06818.
- H+ + Malonyl-[acyl-carrier protein] + Palmitoyl-ACP (n-C16:0ACP) → 3 Oxooctadecanoyl acp + Acyl carrier protein + CO2 in the mitochondria. Hexadecanoyl-[acyl-carrier-protein]:malonyl-[acyl-carrier-protein]  C-acyltransferase, encoded by TCDM_07176. Closed in the default model.
- 3 Oxooctadecanoyl acp + H+ + NADPH → 3R 3 Hydroxyoctadecanoyl acyl carrier protein + NADP+ in the mitochondria. (3R)-3-Hydroxyoctadecanoyl-[acyl-carrier-protein]:NADP+ oxidoreductase, encoded by TCDM_08980.
- 3R 3 Hydroxyoctadecanoyl acyl carrier protein → Trans Octadec 2 enoyl acyl carrier protein + H2O in the mitochondria. (3R)-3-Hydroxyoctadecanoyl-[acyl-carrier-protein] hydro-lyase, encoded by TCDM_06819.

Genes: TCDM_06812, TCDM_06813, TCDM_06814, TCDM_06815, TCDM_06816, TCDM_06817, TCDM_06818, TCDM_06819, TCDM_07176, TCDM_08980